# LPAR4, lysophosphatidic acid receptor 4 (Homo sapiens)

Lipid-related gene in the LIPID MAPS Proteome Database (LMP006124). Gene ID 2846. UniProt Q99677.

Synonyms: GPR23; LPA4; P2RY9; P2Y5-LIKE; P2Y9
Alternate names: lysophosphatidic acid receptor 4; LPA-4; LPA receptor 4; P2Y purinoceptor 9; P2Y5-like receptor; purinergic receptor 9; G protein-coupled receptor 23; G-protein coupled receptor 23
Map Location: Xq21.1
Summary: This gene encodes a member of the lysophosphatidic acid receptor family. It may also be related to the P2Y receptors, a family of receptors that bind purine and pyrimidine nucleotides and are coupled to G proteins. The encoded protein may play a role in monocytic differentiation. [provided by RefSeq, Feb 2009]
Function: Receptor for lysophosphatidic acid (LPA), a mediator of diverse cellular activities. Transduces a signal by increasing the intracellular calcium ions and by stimulating adenylyl cyclase activity. The rank order of potency for agonists of this receptor is 1-oleoyl- > 1-stearoyl- > 1-palmitoyl- > 1-myristoyl- > 1- alkyl- > 1-alkenyl-LPA.
Similarity: Belongs to the G-protein coupled receptor 1 family.
Subcellular Location: Cell membrane; Multi-pass membrane protein.
Tissue Specificity: High expression in ovary. Not detected in the brain regions thalamus, putamen, caudate, frontal cortex, pons, hypothalamus and hippocampus.
KEGG pathways: PI3K-Akt signaling pathway; Rap1 signaling pathway
Reactome pathways: P2Y receptors
GO function: G-protein coupled receptor activity (TAS); lipid binding (IEA)
GO process: G-protein coupled receptor signaling pathway (TAS)
GO component: integral component of plasma membrane (TAS); plasma membrane (TAS)
Domains: G protein-coupled receptor, rhodopsin-like; GPCR, rhodopsin-like, 7TM